Organism: Saccharomyces cerevisiae S288C
Source: Gene Ontology annotations (SGD)

Targets (1):
- DBF2 (S000003324), serine/threonine-protein kinase DBF2: target of kinase regulator activity, direct assay, PMID 11404483

Protein: MOB1
Regulator gene: S000001368, Mob1p
